Ethylnitrosourea
Macaca mulatta, Comparative Toxicogenomics Database, MeSH D005038

Effects on cell and tissue processes:
- Ethylnitrosourea results in decreased cellular metabolic process, in Hepatocytes, Cells, Cultured (PMID 34509578)
- Ethylnitrosourea results in decreased cellular response to DNA damage stimulus, in Hepatocytes, Cells, Cultured (PMID 34509578)
